EC 5.4.99.7: lanosterol synthase

Reaction catalysed:
- (S)-2,3-epoxysqualene = lanosterol
Other names: 2,3-epoxysqualene--lanosterol cyclase; oxidosqualene--lanosterol cyclase; squalene-2,3-oxide-lanosterol cyclase
Comments:
- Formerly EC 1.14.1.3 and EC 1.99.1.13.
Class: Isomerases (EC 5.-.-.-) > Intramolecular transferases (EC 5.4.-.-) > Transferring other groups (EC 5.4.99.-)
Rhea reactions: (S)-2,3-epoxysqualene = lanosterol (RHEA:14621)
Pathways recorded on its proteins:
- Terpene metabolism; lanosterol biosynthesis; lanosterol from farnesyl diphosphate (10)
- Steroid metabolism; ergosterol biosynthesis (4)

Swiss-Prot proteins (13 in 12 organisms):
- Arabidopsis thaliana (Mouse-ear cress): LAS1 (Q1G1A4)
- Aspergillus fumigatus (strain ATCC MYA-4609 / CBS 101355 / FGSC A1100 / Af293) (Neosartorya fumigata): erg7A (Q4WES9), erg7B (Q4WQ95)
- Bos taurus (Bovine): LSS (P84466)
- Candida albicans (strain SC5314 / ATCC MYA-2876) (Yeast): ERG7 (Q04782)
- Ganoderma lucidum (Ling zhi medicinal fungus) (Bracket fungus): LS (D7NJ68)
- Gibberella zeae (strain ATCC MYA-4620 / CBS 123657 / FGSC 9075 / NRRL 31084 / PH-1) (Wheat head blight fungus) (Fusarium graminearum): ERG7 (A0A0E0SP71)
- Homo sapiens (Human): LSS (P48449)
- Mus musculus (Mouse): Lss (Q8BLN5)
- Pneumocystis carinii: ERG7 (Q96WJ0)
- Rattus norvegicus (Rat): Lss (P48450)
- Saccharomyces cerevisiae (strain ATCC 204508 / S288c) (Baker's yeast): ERG7 (P38604)
- Schizosaccharomyces pombe (strain 972 / ATCC 24843) (Fission yeast): erg7 (Q10231)
